MIBiG BGC0002337: class IV lanthipeptide, SflA

Organism: Streptomyces sp. NRRL S-1022 (NCBI taxon 1463880)
Biosynthetic class: ribosomal, RiPP
Locus: NZ_JOIU01000038.1, positions 49239-51979. Evidence linking the locus to the compound: Heterologous expression
Annotation: completeness unknown, quality questionable.

Compounds
class IV lanthipeptide
SflA

Genes, in cluster order
lanL (IG05_RS0137475, WP_030348587.1; 851 aa, - strand): class IV lanthionine synthetase LanL. predicted role: biosynthetic; domains Pkinase, LANC_like
IG05_RS0137480 (WP_030348588.1; 60 aa, - strand): SflA family class IV lanthipeptide

References: PMID 32356655